Organism: Bos taurus
Type: enzyme
General function: Involved in nucleic acid binding

Associated metabolites
Zinc

Protein: LOC789074 protein (gene LOC789074, UniProt A8E4R0, BMDBP02437)